microRNA: mmu-miR-615-5p
Species: Mus musculus
Database: miRTarBase
Content: experimentally tested microRNA to target interactions; genes are those of the organism named

Repressed targets with strong evidence (6):
- Cdkn2a (cyclin dependent kinase inhibitor 2A): Immunohistochemistry, Microarray, qRT-PCR, Western blot; PMID 27106801
- Hoxa7 (homeobox A7): Immunohistochemistry, Microarray, qRT-PCR, Western blot; PMID 27106801
- Igf2 (insulin-like growth factor 2): Immunohistochemistry, Microarray, qRT-PCR, Western blot; PMID 27106801
- Lin28a (lin-28 homolog A): Immunohistochemistry, Microarray, qRT-PCR, Western blot; PMID 27106801
- Mbp (myelin basic protein): Immunohistochemistry, Microarray, qRT-PCR, Western blot; PMID 27106801
- Msx2 (msh homeobox 2): Immunohistochemistry, Microarray, qRT-PCR, Western blot; PMID 27106801

Weak evidence from HITS-CLIP, PMID 21258322 (1):
- Coq3 (coenzyme Q3 methyltransferase)
